Regulon: rok regulon
Species: Bacillus subtilis 168
Database: CoryneRegNet 7
Regulator gene: BSU_14240, repressor of comK

Targets (8):
- comK (BSU_10420), competence transcription factor (CTF): experimental (DBTBS), PMID 11849533, 15743949
Operon starting at BSU_40580
  - yybN (BSU_40580), hypothetical protein: experimental (DBTBS), PMID 15743949
Operon starting at BSU_21470
  - sunT (BSU_21470), sublancin 168 lantibiotic transporter: experimental (DBTBS), PMID 15743949
Operon starting at BSU_39950
  - yxaJ (BSU_39950), putative integral membrane protein of unknown function: experimental (DBTBS), PMID 15743949
- rok (BSU_14240), repressor of comK: experimental (DBTBS), PMID 11849533, 15743949
Operon starting at BSU_37350
  - sboA (BSU_37350), subtilosin A: experimental (DBTBS), PMID 15743949
- yjcN (BSU_11920), conserved hypothetical protein; phage island: experimental (DBTBS), PMID 15743949
- sunA (BSU_21480), sublancin 168 lantibiotic antimicrobial precursor peptide; SPBeta prophage: experimental (DBTBS), PMID 15743949
